Candidate Homo sapiens genes, from OCR of the figure and alias matching: MTOR, PER2, BDNF, BMAL1, CLOCK, NOTCH2, HOMER1, DUSP1, TSC2, TSC1
Candidate Mus musculus genes, from OCR of the figure and alias matching: Mtor, Per2, Bdnf, Bmal1, Clock, Notch2, Homer1, Dusp1, Tsc2, Tsc1

Caption: A Proposed mechanisms of action of ketamine and sleep deprivation on the glutamatergic synapse. (1) ketamine and sleep deprivation activate astrocytes, which induces the exocytosis of adenosine, stimulating the P2 × 7 (ATP-gated P2X receptor cation channel family) receptor and releasing glutamate (GLU) into the intraneuronal space. Adenosine also binds A1R in NSCs inducing its proliferation via MEK/ERK-AKT pathways [, –]. Astrocytes might further receive humoral signals acting as zeitgebers from blood vessels thereby contributing to circadian neuronal activity [, ]. (2) Ketamine blocks NMDA receptors at the inhibitory GABAergic interneuron, leading to disinhibition of glutamatergic transmission []. (3) In turn, glutamate triggers the release of BDNF at postsynaptic neurons leading to stimulation of the TrkB-AKT-mTOR and subsequent synaptic protein synthesis [, , ]. Inhibition of GSK3β (which is controlled by the circadian clock) contributes to the activation of mTOR [, –]. Dopamine also contributes to plasticity via the AKT-GSK3 pathway []. B Neuronal plasticity might be further enhanced by the inhibition (or phase-shift) of the BMAL1-CLOCK recruitment to Per2 Dusp1, Notch2, or Homer1 promoters []. Per2 functions as a scaffold to recruit TSC1, Raptor, and mTOR suppressing mTOR activity [], Dusp1 negatively regulates the MAPK pathway by dephosphorylation of ERK1/2 []. The transcriptional reduction of Dusp1 might disinhibit ERK1/2 which in turn blocks the TSC2 complex resulting in the induction of mTOR-mediated protein synthesis. Also, ERK1/2 activates the CREB-mediated transcription of bdnf, which indirectly induces protein synthesis by blocking the TSC2 complex via AKT. The transcriptional reduction of Notch1 promotes the neurogenesis involved in neural stem cell (NSC) maintenance []. Homer1 transcription is further modulated by CREB and participates in the synaptic plasticity-induced by sleep deprivation and ketamine [, ]. These mechanisms would be operating in different brain areas related to mood reward, and cognitive demanding tasks such as memory, attention, and decision-making such as the mPFC, hippocampus, striatum, ACC, and other brain regions.
Paper: Rapid-acting antidepressants and the circadian clock. Shogo Sato, et al. Neuropsychopharmacology. 2022 Mar;47(4):805-816. PMC8626287, F2
Pathway figure: Implication of the circadian clock in the regulation of neural signaling and behavior
